Type: synthetic organic

Targets:
- discoidin domain receptor tyrosine kinase 1 [DDR1] (inhibitor, inhibition; pKd 7.1; human; PMID 29928781)
- EPH receptor A2 [EPHA2] (inhibitor, inhibition; pKd 7.1; human; PMID 29928781)
- EPH receptor B4 [EPHB4] (inhibitor, inhibition; pKd 6.8; human; PMID 29928781)

Ligand: NVP-BHG712 isomer